(deoxy)ribose phosphate degradation

Organism: Mus musculus
Source: MouseCyc (gene list; steps from MetaCyc)

Reaction steps:
1. H+ + H2O + 2'-deoxycytidine => 2'-deoxyuridine + ammonium (EC 3.5.4.5; CYTIDEAM-RXN)
2. 2'-deoxyuridine + phosphate => 2-deoxy-α-D-ribose 1-phosphate + uracil (EC 2.4.2.3, 2.4.2.2; URA-PHOSPH-RXN)
3. phosphate + thymidine <=> 2-deoxy-α-D-ribose 1-phosphate + thymine (EC 2.4.2.2, 2.4.2.4; THYM-PHOSPH-RXN)
4. 2-deoxy-α-D-ribose 1-phosphate => 2-deoxy-D-ribose 5-phosphate (EC 5.4.2.7; D-PPENTOMUT-RXN)
   follows step 2
5. 2-deoxy-D-ribose 5-phosphate => D-glyceraldehyde 3-phosphate + acetaldehyde (EC 4.1.2.4; DEOXYRIBOSE-P-ALD-RXN)
6. H+ + H2O + cytidine => uridine + ammonium (EC 3.5.4.5; CYTIDEAM2-RXN)
7. phosphate + uridine => α-D-ribose-1-phosphate + uracil (EC 2.4.2.2, 2.4.2.3; URPHOS-RXN)
8. α-D-ribose-1-phosphate => D-ribose 5-phosphate (EC 5.4.2.7; PPENTOMUT-RXN)
9. D-sedoheptulose 7-phosphate + D-glyceraldehyde 3-phosphate <=> D-ribose 5-phosphate + D-xylulose 5-phosphate (EC 2.2.1.1; 1TRANSKETO-RXN)

Genes (10): Upp2, Upp1, Tkt, Tktl2, Tktl1, Dera, Tymp, Cda, Aicda, Apobec1

Identifier: DRIBOPMET-PWY
Pathway class: Nucleoside and Nucleotide Degradation
Part of: superpathway of ribose and deoxyribose phosphate degradation
Expected taxonomic range: Bacteria
Evidence in the reference record: computational
